Major biological processes highlighted by pathway analysis of genome-wide association studies including 29 391 coronary artery disease cases and 66 819 controls
2018 George Lyman Duff Memorial Lecture. Ruth McPherson. Arterioscler Thromb Vasc Biol. 2019 Oct;39(10):1925-1937. PMC6766359, F2

Major biological processes highlighted by pathway analysis of genome-wide association studies including 29 391 coronary artery disease cases and 66 819 controls. Significant Reactome pathways are indicated in bold. c-Myc indicates c-master regulator of cell cycle entry and proliferative metabolism; HDL, high-density lipoprotein; Hes-1, hairy and enhancer of split-1; IFN-β, interferon-beta; TGFβ, transforming growth factor-β; and VSMC, vascular smooth muscle cell.

Automatic matches of the figure's words to Homo sapiens gene names (unchecked): CXCL6, PPBP, CXCL13, CXCL11, PF4, CXCL3, CXCL8, CXCL1, CXCL2, TGFB3, CXCL5, CXCL12, CXCL14, MYC, HES1, IFNB1, CXCL10, CXCL9, TGFB2, TGFB1
